Organism: Homo sapiens
Category: Metabolite Pathway / Metabolic

Compounds and other labels in the diagram:
Amino acids; Protein

Pathway: Brentuximab vedotin Drug Metabolism (SMP0128092)